Caption: Representation of selected metabolic pathways induced in –P-stressed nodules. Drawings are based on PathExpress outputs (; ) and contain two types of nodes: metabolites represented by ellipses, and enzymes (boxes) labeled with the enzyme name or abbreviation and/or the EC number. Enzymes coded by genes included in the PhvGI are shown. The color code indicates the induced gene expression of enzymes (; Supplemental Table S1) or increased metabolite pools (; green) or respective decrease (red). Other metabolites shown in each pathway (white ellipses) were not detected in our analysis. A, Glycerolipid metabolism. ADH, Alcohol dehydrogenase; ALDH, aldehyde dehydrogenase; MAGL, monoglyceride lipase. B, Glycolysis-gluconeogenesis-carbon fixation. ENO, Enolase 2; FBPA, Fru-bisphosphate aldolase; G3PD, glyceraldehyde-3-phosphate dehydrogenase; MDH, malate dehydrogenase; 3-PGK, phosphoglycerate kinase; TPI, triosephosphate isomerase. C, Phe metabolism. CA4H, trans-Cinnamate 4-monooxygenase; MPO, myeloperoxidase; PAL, Phe ammonia lyase.
Paper: Global Changes in the Transcript and Metabolic Profiles during Symbiotic Nitrogen Fixation in Phosphorus-Stressed Common Bean Plants. Georgina Hernández, et al. Plant Physiol. 2009 Nov;151(3):1221-1238. PMC2773089, F6
Pathway figure: Representation of selected metabolic pathways induced in –P-stressed nodules
